Protoporphyrin-IX biosynthesis in Prochlorococcus marinus (strain AS9601)

Class: Porphyrin-containing compound metabolism

Sub-pathway: 5-aminolevulinate from L-glutamyl-tRNA(Glu)
Step 1 of 2: Glutamyl-tRNA reductase, gene hemA (A9601_08301), UniProt A2BQQ3, EC 1.2.1.70
  (S)-4-amino-5-oxopentanoate + tRNA(Glu) + NADP(+) = L-glutamyl-tRNA(Glu) + NADPH + H(+) [RHEA:12344]
  Evidence for the pathway: by sequence model
Step 2 of 2: Glutamate-1-semialdehyde 2,1-aminomutase, gene hemL (A9601_05391), UniProt A2BPW6, EC 5.4.3.8
  (S)-4-amino-5-oxopentanoate = 5-aminolevulinate [RHEA:14265]
  Cofactors: pyridoxal 5'-phosphate
  Location: Cytoplasm
  Evidence for the pathway: by sequence model

Sub-pathway: coproporphyrinogen-III from 5-aminolevulinate
Step 2 of 4: Porphobilinogen deaminase, gene hemC (A9601_05521), UniProt A2BPX7, EC 2.5.1.61
  4 porphobilinogen + H2O = hydroxymethylbilane + 4 NH4(+) [RHEA:13185]
  Cofactors: dipyrromethane
  Function: Tetrapolymerization of the monopyrrole PBG into the hydroxymethylbilane pre-uroporphyrinogen in several discrete steps.
  Evidence for the pathway: by sequence model
Step 4 of 4: Uroporphyrinogen decarboxylase, gene hemE (A9601_06391), UniProt A2BQ64, EC 4.1.1.37
  uroporphyrinogen III + 4 H(+) = coproporphyrinogen III + 4 CO2 [RHEA:19865]
  Location: Cytoplasm
  Function: Catalyzes the decarboxylation of four acetate groups of uroporphyrinogen-III to yield coproporphyrinogen-III.
  Evidence for the pathway: by sequence model

Sub-pathway: protoporphyrinogen-IX from coproporphyrinogen-III (O2 route)
Step 1 of 1: Oxygen-dependent coproporphyrinogen-III oxidase, gene hemF (A9601_17891), UniProt A2BTG1, EC 1.3.3.3
  coproporphyrinogen III + O2 + 2 H(+) = protoporphyrinogen IX + 2 CO2 + 2 H2O [RHEA:18257]
  Cofactors: a divalent metal cation
  Location: Cytoplasm
  Evidence for the pathway: by sequence model
